# chemosensory pili system protein ChpE
KEGG ortholog K06600
Symbol: chpE

Functional classification
* KEGG Orthology (KO) > Brite Hierarchies > Protein families: signaling and cellular processes > Transporters
* KEGG Orthology (KO) > Brite Hierarchies > Protein families: signaling and cellular processes > Bacterial motility proteins
* Transporters > Other transporters > Electrochemical potential-driven transporters
* Bacterial motility proteins > Pilus system > Chemosensory pili system proteins

Genes in model organisms
* Pseudomonas aeruginosa PAO1: chpE

Cross-references
* COG: COG1280
* TC: 2.A.76

References
* Whitchurch CB et al. Characterization of a complex chemosensory signal transduction system which controls twitching motility in Pseudomonas aeruginosa. Mol Microbiol 52:873-93 (2004) doi:10.1111/j.1365-2958.2004.04026.x
